CPD0-2353 (cpd26471) in ModelSEED biochemistry

Synonyms: a tRNA precursor with a short 3' extension

MetaCyc CPD0-2353

Formed in:
- CPD0-2352 <=> CPD0-2353 + ssRNAs (rxn17834, EC 3.1.26.5)
- H2O + CPD0-2352 <=> CPD0-2353 + tRNA-fragment (rxn48202)
Consumed in:
- Phosphate + CPD0-2353 <=> Ribonucleoside-Diphosphates + tRNAs (rxn26405, EC 2.7.7.56)
- CPD0-2353 <=> Nucleoside-Monophosphates + tRNAs (rxn26407, EC 3.1.13.5)